MNXR146913: acyl-CoA:NADP+ cis-2-oxidoreductase

Reaction: cis-2-enoyl-CoA + NADPH = NADP(+) + Acyl-CoA
Not balanced or not checked.
EC numbers: 1.3.1.37 (cis-2-enoyl-CoA reductase (NADPH))

The same reaction in each source database:
- ModelSEED rxn05827 (acyl-CoA:NADP+ cis-2-oxidoreductase; R00387): NADP + Acyl-CoA = NADPH + H+ + cis-2,3-Dehydroacyl-CoA
